# Capillaries
Organism: Homo sapiens
Source: UniProt tissue, tissue

Members (4):
ACKR3, HLA-E, IL20, PROCR